DHICA (cpd02571) in ModelSEED biochemistry

formula C9H6NO4, charge -1, mass 192.0; SMILES O=C([O-])c1cc2cc(O)c(O)cc2[nH]1; InChIKey YFTGOBNOJKXZJC-UHFFFAOYSA-M

Synonyms: 5,6-Dihydroxyindole-2-carboxylate; 5,6-dihydroxy-1H-indole-2-carboxylate; 5,6-dihydroxyindole-2-carboxylate

KEGG C04185; MetaCyc 56-DIHYDROXYINDOLE-2-CARBOXYLATE; ChEBI 16875; BiGG 56dihindlcrbxlt

Formed in:
- L-Dopachrome => DHICA (rxn02610, EC 5.3.3.12)
Consumed in:
- DHICA <=> Melanin (rxn07120, EC 1.14.18.-)
- O2 + 2 DHICA => 2 H2O + 2 5,6-Indolequinone-2-carboxylic acid (rxn14143, EC 1.14.18.-)
- O2 + 2 H+ + DHICA => 2 H2O + 5,6-Indolequinone-2-carboxylic acid (rxn21787)
- O2 + DHICA + Donor-H2 <=> 2 H2O + 5,6-Indolequinone-2-carboxylic acid + Acceptor (rxn41694)
- DHICA + DHI + Indole-5,6-quinone + 5,6-Indolequinone-2-carboxylic acid <=> CPD-12378 (rxn43110)